Reaction: 22beta-hydroxycholesterol:oxygen oxidoreductase (side-chain-cleaving)
KEGG reaction R04855

## Equation
22(R)-Hydroxycholesterol + Oxygen + 2 Reduced adrenal ferredoxin + 2 H+ <=> 20alpha,22beta-Dihydroxycholesterol + H2O + 2 Oxidized adrenal ferredoxin

## Compounds
  H2O (C00001, H2O)
  Oxygen (C00007, O2)
  H+ (C00080, H)
  Reduced adrenal ferredoxin (C00662)
  Oxidized adrenal ferredoxin (C00667)
  20alpha,22beta-Dihydroxycholesterol (C05501, C27H46O3)
  22(R)-Hydroxycholesterol (C05502, C27H46O2)

## Substrate-product pairs
  20alpha,22beta-Dihydroxycholesterol / 22(R)-Hydroxycholesterol (RC00706)

## Pathways
  Steroid hormone biosynthesis (map00140)
  Metabolic pathways (map01100)

## Modules
  Steroid hormone biosynthesis, cholesterol => pregnenolone => progesterone (M00107)

## Enzymes
  cholesterol monooxygenase (side-chain-cleaving) (EC 1.14.15.6)

## Orthologs
  cholesterol monooxygenase (side-chain-cleaving) (CYP11A, K00498): human CYP11A1

## Comment
  second step of R02724 (R02723+R04855+R03933)

## Cross-references
  RHEA: 34342
